# POL, protein phosphatase 2C (Arabidopsis thaliana)

Lipid-related gene in the LIPID MAPS Proteome Database (LMP011131). Gene ID 819306. UniProt Q8RWN7.

Synonyms: F14M4.25; POL; poltergeist
EC Number: 3.1.3.16
Summary: Pol mutations are recessive, partial suppressors of meristem defects in strong clv1 and clv3 mutants, and nearly complete suppressors of weak clv1 mutants. Single mutants appear normal. Acts downstream of the CLV signaling pathway in meristem development and is required together with PLL1 for stem-cell maintenance through the regulation of WUS.
Catalytic Activity: [a protein]-serine/threonine phosphate + H(2)O = [a protein]-serine/threonine + phosphate.
Cofactor: Name=Mg(2+); Xref=ChEBI:CHEBI:18420; Evidence={ECO:0000250}; Name=Mn(2+); Xref=ChEBI:CHEBI:29035; Evidence={ECO:0000250}; Note=Binds 2 magnesium or manganese ions per subunit. {ECO:0000250};
Disruption Phenotype: Loss-of-function mutant pol-6 (T-DNA insertion) shows suppression of clavata mutant phenotypes. The catalytic activity of POL may be functionally replaced by the activity of PLL1. Pol and pll1 double mutant is seedling lethal. {ECO:0000269 PubMed:16112663}.
Enzyme Regulation: Insensitive to okadaic acid. {ECO:0000269 PubMed:12573213}.
Function: Involved in the regulation of pedicel length and of CLAVATA pathways controlling stem cell identity at shoot and flower meristems. {ECO:0000269 PubMed:10725242, ECO:0000269 PubMed:12573213, ECO:0000269 PubMed:16112663, ECO:0000269 PubMed:17079273}.
Similarity: Belongs to the PP2C family. {ECO:0000305}.
Similarity: Contains 1 PP2C-like domain. {ECO:0000305}.
Subcellular Location: Nucleus {ECO:0000305}.
Tissue Specificity: Expressed in roots, leaves, stems, inflorescences, flowers and throughout the shoot meristem. {ECO:0000269 PubMed:12573213, ECO:0000269 PubMed:16112663}.
GO function: metal ion binding (IEA); phospholipid binding (IDA); protein serine/threonine phosphatase activity (IDA)
GO process: dephosphorylation (IDA); maintenance of meristem identity (IGI); regulation of meristem structural organization (IGI); regulation of transcription, DNA-templated (IGI)
GO component: nucleus (IEA); plasma membrane (IDA)
Domains: Protein phosphatase 2C; Protein phosphatase 2C (PP2C)-like domain